Ca2+-regulated radial glial coordination and neuron polarity during neuronal migration
Calcium and Ca2+-Binding Proteins Regulate Microtubule and Cytoskeletal Dynamics During Mammalian Corticogenesis. Diana Sarahi De la Merced-García, et al. Brain Sci. 2026 May;16(5). PMC13204136, F3

Ca2+-regulated radial glial coordination and neuron polarity during neuronal migration. Schematic representation of the coordinated activity of radial glial cells (RGCs) that guides neuronal migration during cortical development. RGCs extend long radial processes from the apical to the basal surface, forming a scaffold along which newborn neurons migrate. (A) At the apical and basal surfaces, extracellular signals, such as the reelin gradient, contribute to neural positioning. At the apical surface, RGCs are interconnected through Cadh-containing adherent junctions (N-Cadh/Pcdh19) that maintain epithelial integrity. Migrating neurons initially exhibit a multipolar morphology, then transition to a bipolar morphology and attach to RGC fibers to facilitate locomotion. (B) Groups of RGCs operate in coordinated clusters, forming functional microdomains consistent with the proposed “honeycomb” organization of the developing cortex. Within these radial units, intracellular Ca2+ signals propagate along radial glial processes, synchronizing their activity. (C) The reelin pathway through Rap1 and N-Cadh promotes multipolar neurons. Subsequently, its inactivation, due to degradation of phosphorylated Dab1 or inactivation of reelin receptors, decreases N-Cadh via the Rab7 pathway for bipolar morphology. Yellow arrows indicate the direction of the Ca2+ transient. Created in https://BioRender.com/aiiw8bj (accessed on 18 April 2026)
